shikimic acid-3-phosphate
Rattus norvegicus, Comparative Toxicogenomics Database, MeSH C042786

Effects on cell and tissue processes:
- [2-amino-1-methyl-6-phenylimidazo(4,5-b)pyridine affects amino acid biosynthetic process] which results in increased abundance of shikimic acid-3-phosphate, in Feces (PMID 33945839)
